# STARGARDT DISEASE 1 (disorder)
Organism: Homo sapiens
Source: DisGeNet, disease

Members (5):
ABCA4, CNGB3, ELOVL4, PROM1, PRPH2